MNXR182630: Digalactosyldiacylglycerol synthase

Reaction: UDP (MNXM1102128) + 1-18:2-2-16:0-digalactosyldiacylglycerol (MNXM9562) = UDP-alpha-D-galactose (MNXM1104754) + 1-18:2-2-16:1-monogalactosyldiacylglycerol (MNXM6593)
Not balanced or not checked.
Compounds:
- UDP (MNXM1102128; chebi:58223), C9H11N2O12P2, charge -3, SMILES O=C1C=CN([C@@H]2O[C@H](COP(=O)([O-])OP(=O)([O-])[O-])[C@@H](O)[C@H]2O)C(=O)N1
- 1-18:2-2-16:0-digalactosyldiacylglycerol (MNXM9562; metacycM:CPD-8161), C49H88O15, charge 0, SMILES CCCCC/C=C\C/C=C\CCCCCCCC(=O)OC[C@H](CO[C@@H]1O[C@H](CO[C@@H]2O[C@H](CO)[C@H](O)[C@H](O)[C@H]2O)[C@H](O)[C@H](O)[C@H]1O)OC(=O)CCCCCCCCCCCCCCC
- UDP-alpha-D-galactose (MNXM1104754; chebi:66914), C15H22N2O17P2, charge -2, SMILES O=C1C=CN([C@@H]2O[C@H](COP(=O)([O-])OP(=O)([O-])O[C@H]3O[C@H](CO)[C@H](O)[C@H](O)[C@H]3O)[C@@H](O)[C@H]2O)C(=O)N1
- 1-18:2-2-16:1-monogalactosyldiacylglycerol (MNXM6593; metacycM:CPD-8075), C43H76O10, charge 0, SMILES CCCCC/C=C\C/C=C/CCCCCCCC(=O)OC[C@H](CO[C@@H]1O[C@H](CO)[C@H](O)[C@H](O)[C@H]1O)OC(=O)CCCCC/C=C\CCCCCCCC
EC numbers: 2.4.1.241 (digalactosyldiacylglycerol synthase)

The same reaction in each source database:
- ModelSEED rxn38940 (Digalactosyldiacylglycerol synthase; RXN-1225.c.chlamyexp.CPD-8075_CPD-8161): UDP-galactose + 2 H+ + 1-(9Z,12Z-octadecadienoyl)-2-(7Z-hexadecenoyl)-3-O-beta-D-galactosyl-sn-glycerol = UDP + 1-18:2-2-16:0-digalactosyldiacylglycerol
